Organism: Alcanivorax borkumensis (strain ATCC 700651 / DSM 11573 / NCIMB 13689 / SK2)

Sub-pathway: L-seryl-tRNA(Sec) from L-serine and tRNA(Sec)
Step 1 of 1: Serine--tRNA ligase, gene serS (ABO_1294), UniProt Q0VQ06, EC 6.1.1.11
  tRNA(Ser) + L-serine + ATP = L-seryl-tRNA(Ser) + AMP + diphosphate + H(+) [RHEA:12292]
  tRNA(Sec) + L-serine + ATP = L-seryl-tRNA(Sec) + AMP + diphosphate + H(+) [RHEA:42580]
  Location: Cytoplasm
  Evidence for the pathway: by sequence model

Pathway: selenocysteinyl-tRNA(Sec) biosynthesis (aminoacyl-trna biosynthesis) in Alcanivorax borkumensis (strain ATCC 700651 / DSM 11573 / NCIMB 13689 / SK2).
